Isopentenyl phosphate (cpd17039) in ModelSEED biochemistry

formula C5H9O4P, charge -2, mass 164.0; SMILES C=C(C)CCOP(=O)([O-])[O-]; InChIKey QMZRXYCCCYYMHF-UHFFFAOYSA-L

Synonyms: 3-methylbut-3-en-1-yl phosphate; isopentenyl-P

KEGG C20345; MetaCyc CPD-10818; ChEBI 65078

Formed in:
- H+ + 5-phosphomevalonate => H2O + CO2 + Isopentenyl phosphate (rxn20838)
- ATP + 5-phosphomevalonate => ADP + Phosphate + CO2 + Isopentenyl phosphate (rxn40324, EC 4.1.1.99)
- 3,5-diphosphomevalonate => Phosphate + CO2 + Isopentenyl phosphate (rxn41263, EC 4.1.1.110)
- H2O + Isopentenyldiphosphate => Phosphate + H+ + Isopentenyl phosphate (rxn56935)
- H+ + trans-anhydromevalonate 5-phosphate => CO2 + Isopentenyl phosphate (rxn59053)
- ATP + isopentenyl alcohol <=> ADP + H+ + Isopentenyl phosphate (rxn59828)
Consumed in:
- CO2 + Isopentenyl phosphate => 5-phosphomevalonate (rxn13772, EC 4.1.1.33)
- Isopentenyl phosphate <=> DMAP (rxn13773, EC 5.3.3.2)
- ATP + Isopentenyl phosphate <=> ADP + Isopentenyldiphosphate (rxn20839, EC 2.7.4.-, 2.7.4.26)